Reaction: 2 O2 + Trihomomethionine <-> 3 H2O + CO2 + 6-Methylthiohexanaldoxime (SABIO-RK)
MetaNetX Reaction: MNXR172677

Arabidopsis thaliana: homomethionine N-monooxygenase (EC 1.14.14.42), CYP79F1 (Q949U1). Source: CYP79F1 and CYP79F2 have distinct functions in the biosynthesis of aliphatic glucosinolates in Arabidopsis (PMID 12609033).
  - Trihomomethionine + O2 => 6-Methylthiohexanaldoxime + CO2 + H2O; cofactor Heme; recombinant; pH 7.5, 25 °C; Km(Trihomomethionine) 3.7e-05 ± 3e-06 M